An enzyme class
Reactions measured:
- UDP-D-glucose + cis-Zeatin <-> UDP + O-beta-D-Glucopyranosyl-cis-zeatin

EC 2.4.1.215, cis-zeatin O-beta-D-glucosyltransferase (SABIO-RK enzyme)
Other names: UDP-glucose:cis-zeatin O-beta-D-glucosyltransferase
Class: Transferases > Glycosyltransferases > Hexosyltransferases